MRM1 (SGD:S000005727)
GO-CAM causal activity model. Organism: Saccharomyces cerevisiae S288C.

Annotated activities:
- MRM1 acts in rRNA modification [direct assay: PMID 8643404]
- MRM1 has rRNA (guanine-N1-)-methyltransferase activity [direct assay: PMID 8643404]
Other statements:
- MRM1 (located in mitochondrion) [direct assay: PMID 8643404]